Pathway figure: Role of arginase in immunosuppression
Paper: Arginase in Parasitic Infections: Macrophage Activation, Immunosuppression, and Intracellular Signals. Cinthia C. Stempin, et al. J Biomed Biotechnol. 2010;2010:683485. PMC2792949, Figure 2
Text mining of the figure suggests these Homo sapiens genes: PDCD1, CD274, PDCD1LG2

Caption: Role of arginase in immunosuppression. During parasitic infections, mouse macrophage-specific arginase-1 induces T cell suppression due to arginase-mediated depletion of L-arginine in the T cell environment, which leads to CD3ζ chain down-regulation. Additionally, PD-1/PD-L pathway may be also involved in the T cell suppression. Furthermore, human granulocyte arginase can also induce immunosuppression by a similar mechanism. Upon human polymorphonuclear granulocytes (PMN) cell death, arginase is liberated and high activities of this enzyme accumulate extracellularly during purulent inflammatory reactions. PMN arginase induces a profound suppression of T cell and NK cell proliferation and cytokine synthesis.
